EC 1.14.13.82: vanillate monooxygenase (BRENDA)
Synonyms: 4-hydroxy-3-methoxybenzoate demethylase, EC 1.2.3.12, IvaAB, LigM, More, Mtv, tetrahydrofolate-dependent O-demethylase, VanA, vanAB, vanillate demethylase, vanillate O-demethylase, vanillate-O-demethylase, vanillate/3-O-methylgallate O-demethylase, vanillate/3MGA O-demethylase, vanillic acid O-demethylase
KEGG pathways: Aminobenzoate degradation; Microbial metabolism in diverse environments
MetaCyc pathways: vanillin and vanillate degradation II

Protein:
- Pseudomonas sp., Acinetobacter sp., Corynebacterium glutamicum, Pseudomonas putida, Rhodococcus jostii, Acinetobacter baylyi, Microbacterium sp. RG1, Pseudomonas sp. NGC7, Aspergillus sp., Galerina autumnalis [Priefert 1997, Morawski 2000b, Brunel 1988, Merkens 2005, Hibi 2005, Chen 2012, Gosling 2011, Ravi 2019, Shinoda 2019, Venkatesagowda 2018]
- genes vanA and vanB; Streptomyces sp. [Nishimura 2006]
- strain ADP1 and ADP230; Acinetobacter sp., Acinetobacter sp. ADP1 [Morawski 2000a]
- ivaB (Q2KQ78), ivaA (Q2KQ79), vanA (Q2KQ82) (ivaB (Q2KQ78): gene ivaB; genes ivaA, and ivaB; ivaA (Q2KQ79): gene ivaA; genes ivaA, and ivaB; vanA (Q2KQ82): gene vanA; gene vanA); Comamonas testosteroni, Comamonas testosteroni BR6020 [Providenti 2006]
- Q08KC3 (vanillate O-demethylase oxygenase subunits A and B); Streptomyces sp. NL15-2K [Nishimura 2014]
- Q8FRX4, Q8FRX3 (vanillate O-demethylase oxygenase subunits A and B); Corynebacterium efficiens, Corynebacterium efficiens NBRC 100395 [Okai 2017]

Natural substrates and products:
- the enzyme forms a vanillate demethylase complex of VanA, a terminal oxygenase subunit, with VanB, a ferredoxin-like subunit, performing demethylation of vanillic acid and veratric acid; Streptomyces sp. [Nishimura 2006]
- 4-hydroxy-3-methylbenzoate + O2 + NADH + H+ -> ?; Streptomyces sp. NL15-2K [Nishimura 2014]
- isovanillic acid + NAD(P)H + H+ + O2 -> protocatechuic acid + NAD(P)+ + H2O + formaldehyde (O-demethylation by IvaAB); Comamonas testosteroni, Comamonas testosteroni BR6020 [Providenti 2006]
- m-anisate + O2 + NADH + H+ -> m-hydroxybenzoate + NAD+ + H2O + formaldehyde; Streptomyces sp. NL15-2K [Nishimura 2014]
- syringate + NADH + H+ + O2 -> ?; Streptomyces sp. NL15-2K [Nishimura 2014]
- vanillate + O2 + NAD(P)H + H+ -> 3,4-dihydroxybenzoate + NAD(P)+ + H2O + formaldehyde; Acinetobacter baylyi [Gosling 2011]
- vanillate + O2 + NADH + H+ -> 3,4-dihydroxybenzoate + NAD+ + H2O + formaldehyde; Pseudomonas sp., Acinetobacter sp., Corynebacterium glutamicum, Rhodococcus jostii, Microbacterium sp. RG1, Pseudomonas sp. NGC7, Aspergillus sp., Galerina autumnalis [Priefert 1997, Morawski 2000b, Brunel 1988, Merkens 2005, Chen 2012, Ravi 2019, Shinoda 2019, Venkatesagowda 2018]
- vanillate + O2 + NADH + H+ -> 3,4-dihydroxybenzoate + NAD+ + H2O + formaldehyde (i.e. protocatechiuc acid); Corynebacterium efficiens, Corynebacterium efficiens NBRC 100395, Streptomyces sp. NL15-2K [Okai 2017, Nishimura 2014]
- vanillate + O2 + NADH + H+ <=> 3,4-dihydroxybenzoate + NAD+ + H2O + formaldehyde (able to demethylate one methoxy group or to monohydroxylate one methyl group in the meta position); Acinetobacter sp. [Morawski 2000a]
- vanillic acid + NAD(P)H + H+ + O2 -> protocatechuic acid + NAD(P)+ + H2O + formaldehyde (O-demethylation by VanA); Comamonas testosteroni, Comamonas testosteroni BR6020 [Providenti 2006]
- vanillic acid + NAD(P)H + H+ + O2 -> protocatechuic acid + NAD(P)+ + H2O + formaldehyde (functional coupling between vanillate-O-demethylase and formaldehyde detoxification pathway, formaldehyde is further converted to formate by glutathione-dependent formaldehyde dehydrogenase, encoded by gene frmA; product: procatechuic acid is 3,4-dihydroxybenzoate); Pseudomonas putida [Hibi 2005]
- vanillic acid + NADH + H+ + O2 -> protocatechuic acid + NAD+ + H2O + formaldehyde (product: procatechuic acid is 3,4-dihydroxybenzoate); Streptomyces sp. [Nishimura 2006]
- veratrate + NADH + H+ + O2 -> isovanillate + NAD+ + H2O + formaldehyde; Streptomyces sp. NL15-2K [Nishimura 2014]
- veratric acid + NAD(P)H + H+ + O2 -> isovanillic acid + NAD(P)+ + H2O + formaldehyde (O-demethylation by VanA); Comamonas testosteroni, Comamonas testosteroni BR6020 [Providenti 2006]
- veratric acid + NAD(P)H + H+ + O2 -> vanillic acid + NAD(P)+ + H2O + formaldehyde (O-demethylation by IvaAB); Comamonas testosteroni, Comamonas testosteroni BR6020 [Providenti 2006]

Substrates and products:
- substrate specificity for vanillate analogues by an in vivo assay using recombinant whole cells: among aromatic methyl ethers, vanillate, syringate, m-anisate, and veratrate are good substrates, whereas ferulate, vanillin, and guaiacol are not recognized by Streptomyces vanillate demethylase. Besides vanillate, 4-hydroxy-3-methylbenzoate is a better substrate than m-anisate and veratrate, and the 3-methyl group is efficiently oxidized to a hydroxymethyl group. The combination of a carboxyl group on the benzene ring and a hydroxyl group in the para-position relative to the carboxyl group may be preferable for substrate recognition by the enzyme. Demethylation by Streptomyces vanillate demethylase occurs only at the 3-position of veratrate and not at the 4-position; Streptomyces sp. NL15-2K [Nishimura 2014]
- to detect fungal demethylation and release of catechol-like structures, these are demonstrated using catechol, gallic acid and caffeic acid as standard model compounds to forms mono, bis- and/or tris-catechol-Fe3+ complexes. The catechol-Fe3+ complexes formation controlled by pH via the deprotonation of the catechol hydroxyls is investigated at pH 2.5, 8.0 and 10.0 and demonstrates that catechol formed mono, bis- and/or tris-catechol-Fe3+ complexes, and show maximum absorbance at 547 nm. Lignin demethylation (O-demethylase) and formation of dicatecholic structures is detected. The produced aromatic vicinal diol groups in lignin model compounds (LMCs) and KL are determined using different catecholic-binding reagents with the influence of H2O2, along with 4-antiaminopyrine reagent, and are analyzed by the following: 1. Fe3+-catechol complexation method, 2. HNO2 method, 3. FAS (ferric ammonium-sulfate) method, and 4. Ti(III)-NTA (titanium (III)-nitrilotriacetate) method for hydrolytic zone formation. Among the tested methods, Fe3+-catechol complexation shows lytic zone formation, mechanism, overview; Aspergillus sp. [Venkatesagowda 2018]
- to detect fungal demethylation and release of catechol-like structures, these are demonstrated using catechol, gallic acid and caffeic acid as standard model compounds to forms mono, bis- and/or tris-catechol-Fe3+ complexes. The catechol-Fe3+ complexes formation controlled by pH via the deprotonation of the catechol hydroxyls is investigated at pH 2.5, 8.0 and 10.0 and demonstrates that catechol formed mono, bis- and/or tris-catechol-Fe3+ complexes, and show maximum absorbance at 547 nm. Lignin demethylation (O-demethylase) and formation of pyrocatecholic structures is detected. The produced aromatic vicinal diol groups in lignin model compounds (LMCs) and KL are determined using different catecholic-binding reagents with the influence of H2O2, along with 4-antiaminopyrine reagent, and are analyzed by the following: 1. Fe3+-catechol complexation method, 2. HNO2 method, 3. FAS (ferric ammonium-sulfate) method, and 4. Ti(III)-NTA (titanium (III)-nitrilotriacetate) method for hydrolytic zone formation. Among the tested methods, Fe3+-catechol complexation shows lytic zone formation, mechanism, overview; Galerina autumnalis [Venkatesagowda 2018]
- 3,4,5-trimethoxybenzoate + O2 + NADH + H+ -> 3-hydroxy-4,5-dimethoxybenzoate + NAD+ + H2O + formaldehyde (70% of the activity compared to vanillate); Acinetobacter sp., Acinetobacter sp. ADP1 [Morawski 2000a]
- 3,4-dimethoxybenzoate + O2 + NADH + H+ -> isovanillate + NAD+ + H2O + formaldehyde; Acinetobacter sp., Acinetobacter sp. ADP1 [Morawski 2000a]
- 3-(hydroxymethyl)-benzoate + NAD+ + H2O + formaldehyde -> m-toluate + O2 + NADH + H+; Acinetobacter sp., Acinetobacter sp. ADP1 [Morawski 2000a]
- 3-hydroxymethyl-4-hydroxy-5-methylbenzoate + NADH + H+ + ? -> 4-hydroxy-3,5-dimethylbenzoate + NAD+ + ? (85% of the activity compared to vanillate); Acinetobacter sp., Acinetobacter sp. ADP1 [Morawski 2000a]
- 4-hydroxy-3-methylbenzoate + O2 + NADH + H+ -> 4-hydroxy-3-(hydroxymethyl)benzoate + NAD+ + H2O + formaldehyde; Streptomyces sp. NL15-2K [Nishimura 2014]
- isovanillic acid + NAD(P)H + H+ + O2 -> protocatechuic acid + NAD(P)+ + H2O + formaldehyde (i.e. 3-hydroxy-4-methoxybenzoate, O-demethylation by IvaAB; product: procatechuic acid is 3,4-dihydroxybenzoate); Comamonas testosteroni, Comamonas testosteroni BR6020 [Providenti 2006]
- m-anisate + O2 + NADH + H+ -> m-hydroxybenzoate + NAD+ + H2O + formaldehyde; Acinetobacter sp., Acinetobacter sp. ADP1 [Morawski 2000a]
- syringate + NADH + H+ + O2 -> 3,4-dihydroxy-5-methoxybenzoate + gallate + NAD+ + H2O + formaldehyde (3,4-dihydroxy-5-methoxybenzoate, and gallate are produced from syringate, one of the two methoxy groups in the meta-position of syringate is demethylated first, and then the second methoxy group is demethylated at a slower rate); Streptomyces sp. NL15-2K [Nishimura 2014]
- vanillic acid + NAD(P)H + H+ + O2 -> protocatechuic acid + NAD(P)+ + H2O + formaldehyde (i.e. 4-hydroxy-3-methoxybenzoate, O-demethylation by VanA; product: procatechuic acid is 3,4-dihydroxybenzoate); Comamonas testosteroni, Comamonas testosteroni BR6020 [Providenti 2006]
- vanillic acid + NAD(P)H + H+ + O2 -> protocatechuic acid + NAD(P)+ + H2O + formaldehyde (product: procatechuic acid is 3,4-dihydroxybenzoate); Pseudomonas putida [Hibi 2005]
- veratrate + NADH + H+ + O2 -> isovanillate + NAD+ + H2O + formaldehyde (demethylation product of veratrate is isovanillate rather than vanillate, 1H-NMR analysis. O-Demethylation of veratrate by Streptomyces vanillate demethylase occurs only at the meta-position relative to the carboxyl group); Streptomyces sp. NL15-2K [Nishimura 2014]
- veratric acid + NAD(P)H + H+ + O2 -> isovanillic acid + NAD(P)+ + H2O + formaldehyde (i.e. 3,4-dimethoxybenzoate, O-demethylation by VanA); Comamonas testosteroni, Comamonas testosteroni BR6020 [Providenti 2006]
- veratric acid + NAD(P)H + H+ + O2 -> vanillic acid + NAD(P)+ + H2O + formaldehyde (i.e. 3,4-dimethoxybenzoate, O-demethylation by IvaAB); Comamonas testosteroni, Comamonas testosteroni BR6020 [Providenti 2006]

Cofactors:
- NAD(P)H; Pseudomonas putida, Comamonas testosteroni [Hibi 2005, Providenti 2006]
- NADH; Corynebacterium glutamicum, Rhodococcus jostii, Acinetobacter baylyi, Corynebacterium efficiens, Streptomyces sp. NL15-2K, Microbacterium sp. RG1, Pseudomonas sp. NGC7, Aspergillus sp., Galerina autumnalis [Merkens 2005, Chen 2012, Gosling 2011, Okai 2017, Nishimura 2014, Ravi 2019, Shinoda 2019, Venkatesagowda 2018]
- NADH (binding sequence motif, overview); Streptomyces sp. [Nishimura 2006]
- NADPH; Acinetobacter baylyi [Gosling 2011]

Metals and ions:
- Fe2+ (binding sequence motif of iron-sulfur cluster, overview); Streptomyces sp. [Nishimura 2006]

Activators (+):
- the enzyme is inducible by vanillic acid and veratric acid; Comamonas testosteroni [Providenti 2006]

Inhibitors (-):
- 4-hydroxy-3,5-dimethylbenzoate (20% competitive inhibition at 3 mM); Acinetobacter sp. [Morawski 2000a]
- m-anisate (15-77.5% competitive inhibition of vanillate demethylation between 1-3 mM); Acinetobacter sp. [Morawski 2000a]
- m-toluate (45% competitive inhibition at 3 mM); Acinetobacter sp. [Morawski 2000a]

Specific activity:
- 0.003-0.88 µmol/min/mg (recombinant whole cell activities with both cofactors NADPH or NADH); Pseudomonas putida [Hibi 2005]

Function:
- metabolism (lignin demethylation (O-demethylases) activity strips-off methyl groups in LMCs and KL and produces vicinal diols that covalently bind with Fe3+ to form Fe3+-catechol complexes); Aspergillus sp., Galerina autumnalis [Venkatesagowda 2018]
- metabolism (softwood lignin is a polymer composed of mainly guaiacyl (G) units, and thus the most reported aromatic compounds generated from pretreatment of softwood-based lignin are guaiacyl-derivates such as vanillin and guaiacol. Hardwood lignin, on the other hand, contains both guaiacyl (G) and syringyl (S) units and its depolymerization results, apart from the guaiacyl-derivates, in S-derivates such as syringaldehyde, syringate and syringol. Yet, only a few organisms are reported to metabolize compounds from syringyl-based (S) lignin. Microbacterium sp. RG1 can grow on syringate and vanillate); Microbacterium sp. RG1 [Ravi 2019]
- metabolism (the enzyme is involved in the proposed catabolic pathways of lignin-derived phenols in Pseudomonas sp. strain NGC7 and engineered route for ccMA production. Gene pcaHG is essential for strain NGC7 to grow on vanillate, hydroxybenzoate (HBA), and protocatechuate (PCA), and the former two compounds are suggested to be catabolized via PCA while an aromatic ring cleavage enzyme gene different from pcaHG is involved in syringate catabolism); Pseudomonas sp. NGC7 [Shinoda 2019]

Expression:
- up-regulated (during growth on vanillin or vanillate, the gene vanA is 210fold and 1200fold upregulated, respectively); Rhodococcus jostii [Chen 2012]

Source tissue:
- in succinate- and procatechuic acid-grown cells, there is negligible degradative activity towards vanillic acid, veratric acid, and isovanillic acid and little to no expression of genes van, ivaA, and ivaB, growth on vanillic acid or veratric acid results in production of active oxygenases and expression of vanA, ivaA, and ivaB; Comamonas testosteroni [Providenti 2006]
- in succinate- and procatechuic acid-grown cells, there is negligible degradative activity towards vanillic acid, veratric acid, and isovanillic acid and little to no expression of genes vanA, ivaA, and ivaB, growth on vanillic acid or veratric acid results in production of active oxygenases and expression of vanA, ivaA, and ivaB; Comamonas testosteroni [Providenti 2006]
- cell culture; Pseudomonas sp., Acinetobacter sp. [Priefert 1997, Morawski 2000a, Morawski 2000b]
- cell culture (the cells grow in vanillate, 4-hydroxybenzoate, syringate, ferulate, p-coumarate, and 3-O-methylgallate, but not on vanillin and syringaldehyde. Maximum specific growth rates, uptake rates and yields on lignin model compounds by Microbacterium sp. RG1, overview. When strain is cultivated with 5 mM each of the aldehydes vanillin or syringaldehyde no growth is observed for more than 200 h); Microbacterium sp. RG1 [Ravi 2019]

Variants:
- generation of recombinant Corynebacterium glutamicum strain F, overexpression of vanillate O-demethylase (VanAB) to increase the production of protocatechiuc acid from ferulic acid. The strain FVan produces vanillate from ferulic acid and the enzyme converts it to protocatechiuc acid, a precursor of polymers and plastics and a constituent of food, fed-batch biotransformation, protocatechiuc acid is secreted to the medium, overview; Corynebacterium efficiens [Okai 2017]
- several amino acid substitutions give indications of the extent to which amino acid substitutions can be tolerated at specified positions; Acinetobacter sp. [Morawski 2000a]
- the reaction of the recombinant enzyme is one of the limiting steps of the prospective bioconversion from lignin-derived compounds to valuable products in recombinant Escherichia coli; Pseudomonas putida [Hibi 2005]
- H156R (substituting an iron-binding ligand); Acinetobacter sp. [Morawski 2000a]
- W217R (functional at 22øC but not at 37øC); Acinetobacter sp. [Morawski 2000a]

Subunits:
- x * 43000, VanA oxygenase subunit, SDS-PAGE; Acinetobacter baylyi [Gosling 2011]
- dimer (1 x 40000, subunit A + 1 * 33000, subunit B, recombinant enzyme, SDS-PAGE); Streptomyces sp. NL15-2K [Nishimura 2014]
- dimer (presence of both subunits is essential); Comamonas testosteroni [Providenti 2006]

Molecular weight:
- 43000 Da (x * 43000, VanA oxygenase subunit, SDS-PAGE); Acinetobacter baylyi [Gosling 2011]

Temperature optimum:
- 30 °C (assay at); Pseudomonas putida [Hibi 2005]
- 30 °C (in vivo assay at); Corynebacterium efficiens [Okai 2017]

Cloning:
- expressed in Escherichia coli; Rhodococcus jostii [Chen 2012]
- expressed in Escherichia coli BL21(DE3) cells; Acinetobacter baylyi [Gosling 2011]
- expression in Escherichia coli; Acinetobacter sp. [Morawski 2000a]
- gene ivaA, DNA and amino acid sequence determination and analysis, genetic organization, physical map, expression analysis, recombinant expression in Escherichia coli; Comamonas testosteroni [Providenti 2006]
- gene ivaB, DNA and amino acid sequence determination and analysis, genetic organization, physical map, expression analysis, recombinant expression in Escherichia coli; Comamonas testosteroni [Providenti 2006]
- gene vanA, DNA and amino acid sequence determination and analysis, genetic organization, physical map, expression analysis, recombinant expression in Escherichia coli; Comamonas testosteroni [Providenti 2006]
- gene vanAB, recombinant overexpression in Corynebacterium glutamicum strain F, and the strain produces vanillate from ferulic acid and the enzyme converts it to protocatechiuc acid, a precursor of polymers and plastics and a constituent of food, fed-batch biotransformation; Corynebacterium efficiens [Okai 2017]
- genes vanA and vanB, DNA and amino acid sequence determination and analysis, functional coexpression of genes vanA and vanB in Escherichia coli K12 strain WV1181; Pseudomonas putida [Hibi 2005]
- genes vanA and vanB, DNA and amino acid sequence determination and analysis, genetic organization, sequence comparison, functional coexpression of genes vanA and vanB in Streptomyces lividans strain 1326 from the high-copy plasmid pIJ702, selection on veratric acid; Streptomyces sp. [Nishimura 2006]
- genes vanAB, functional expression in Escherichia coli strain BL21(DE3), subcloning in Escherichia coli strain DH5alpha, VanA is expressed as a soluble protein, whereas VanB is expressed in inclusion bodies; Streptomyces sp. NL15-2K [Nishimura 2014]

Names used:
- the enzyme belongs to the phthalate family oxygenases; Comamonas testosteroni [Providenti 2006]
- IvaAB; Comamonas testosteroni [Providenti 2006]
- VAN; Corynebacterium efficiens [Okai 2017]
- VanA; Comamonas testosteroni, Streptomyces sp. NL15-2K [Providenti 2006, Nishimura 2014]
- VanA (vanillate O-demethylase reductase subunit); Rhodococcus jostii [Chen 2012]
- vanAB; Corynebacterium glutamicum, Streptomyces sp., Streptomyces sp. NL15-2K, Pseudomonas sp. NGC7 [Merkens 2005, Nishimura 2006, Nishimura 2014, Shinoda 2019]
- vanAB (VanA is an oxygenase subunit and VanB is a NAD(P)H reductase subunit of vanillate monooxygenase); Acinetobacter baylyi [Gosling 2011]
- VanB; Streptomyces sp. NL15-2K [Nishimura 2014]
- vanillate demethylase; Streptomyces sp., Streptomyces sp. NL15-2K [Nishimura 2006, Nishimura 2014]
- vanillate O-demethylase; Rhodococcus jostii, Corynebacterium efficiens, Pseudomonas sp. NGC7 [Chen 2012, Okai 2017, Shinoda 2019]
- vanillate O-demethylase oxygenase (UniProt); Corynebacterium efficiens [Okai 2017]
- vanillate-O-demethylase; Pseudomonas putida, Aspergillus sp., Galerina autumnalis [Hibi 2005, Venkatesagowda 2018]

References:
[Priefert 1997] Priefert, H.; Rabenhorst, J.; Steinbuchel, A. Molecular characterization of genes of Pseudomonas sp. strain HR199 involved in bioconversion of vanillin to protocatechuate (1997), J. Bacteriol., 179, 2595-2607.
[Morawski 2000a] Morawski, B.; Segura, A.; Ornston, L.N. Substrate range and genetic analysis of Acinetobacter vanillate demethylase (2000), J. Bacteriol., 182, 1383-1389.
[Morawski 2000b] Morawski, B.; Segura, A.; Ornston, L.N. Repression of Acinetobacter vanillate demethylase synthesis by VanR, a member of the GntR family of transcriptional regulators (2000), FEMS Microbiol. Lett., 187, 65-68.
[Brunel 1988] Brunel, F.; Davison, J. Cloning and sequencing of Pseudomonas genes encoding vanillate demethylase (1988), J. Bacteriol., 170, 4924-4930.
[Merkens 2005] Merkens, H.; Beckers, G.; Wirtz, A.; Burkovski, A. Vanillate Metabolism in Corynebacterium glutamicum (2005), Curr. Microbiol., 51, 59-65.
[Nishimura 2006] Nishimura, M.; Ishiyama, D.; Davies, J. Molecular cloning of Streptomyces genes encoding vanillate demethylase (2006), Biosci. Biotechnol. Biochem., 70, 2316-2319.
[Hibi 2005] Hibi, M.; Sonoki, T.; Mori, H. Functional coupling between vanillate-O-demethylase and formaldehyde detoxification pathway (2005), FEMS Microbiol. Lett., 253, 237-242.
[Providenti 2006] Providenti, M.A.; OBrien, J.M.; Ruff, J.; Cook, A.M.; Lambert, I.B. Metabolism of isovanillate, vanillate, and veratrate by Comamonas testosteroni strain BR6020 (2006), J. Bacteriol., 188, 3862-3869.
[Chen 2012] Chen, H.P.; Chow, M.; Liu, C.C.; Lau, A.; Liu, J.; Eltis, L.D. Vanillin catabolism in Rhodococcus jostii RHA1 (2012), Appl. Environ. Microbiol., 78, 586-588.
[Gosling 2011] Gosling, A.; Fowler, S.J.; OShea, M.S.; Straffon, M.; Dumsday, G.; Zachariou, M. Metabolic production of a novel polymer feedstock, 3-carboxy muconate, from vanillin (2011), Appl. Microbiol. Biotechnol., 90, 107-116.
[Okai 2017] Okai, N.; Masuda, T.; Takeshima, Y.; Tanaka, K.; Yoshida, K.I.; Miyamoto, M.; Ogino, C.; Kondo, A. Biotransformation of ferulic acid to protocatechuic acid by Corynebacterium glutamicum ATCC 21420 engineered to express vanillate O-demethylase (2017), AMB Express, 7, 130 .
[Nishimura 2014] Nishimura, M.; Nishimura, Y.; Abe, C.; Kohhata, M. Expression and substrate range of Streptomyces vanillate demethylase (2014), Biol. Pharm. Bull., 37, 1564-1568 .
[Ravi 2019] Ravi, K.; Garcia-Hidalgo, J.; Brink, D.P.; Skyvell, M.; Gorwa-Grauslund, M.F.; Liden, G. Physiological characterization and sequence analysis of a syringate-consuming Actinobacterium (2019), Biores. Technol., 285, 121327 .
[Shinoda 2019] Shinoda, E.; Takahashi, K.; Abe, N.; Kamimura, N.; Sonoki, T.; Masai, E. Isolation of a novel platform bacterium for lignin valorization and its application in glucose-free cis,cis-muconate production (2019), J. Ind. Microbiol. Biotechnol., 46, 1071-1080 .
[Venkatesagowda 2018] Venkatesagowda, B. Enzymatic Kraft lignin demethylation and fungal O-demethylases like vanillate-O-demethylase and syringate O-demethylase catalyzed catechol-Fe3+ complexation method (2018), J. Microbiol. Methods, 152, 126-134 .